Organism: Homo sapiens
Source: CORUM
Cell line: HEK293 cells
Purification: anti tag coimmunoprecipitation
Reference: PMID 10880534

Subunits (2):
- TNFSF13B (TNF superfamily member 13b): Tumor necrosis factor ligand superfamily member 13B
- TNFRSF17 (TNF receptor superfamily member 17): Tumor necrosis factor receptor superfamily member 17

Complex: TNFRSF17-TNFSF13B complex
The trimeric ligand BAFF interacts with three receptors BCMA (TNFRSF17), TACI (TNFRSF13B) and BAFF-R (TNFRSF13C), and plays a critical role in regulating survival and activation of peripheral B cell populations. Soluble BCMA antagonizes BAFF action and leads to B cell decline in vivo, suggesting that BAFF is necessary for homeostasis of the peripheral B cell pool.
Synonyms: BAFF-BCMA complex
Functions: tumor necrosis factor receptor superfamily complex; tumor necrosis factor receptor activity; regulation of B cell proliferation; tumor necrosis factor-mediated signaling pathway; regulation of B cell differentiation
Disease: BAFF regulates homeostasis of peripheral B cells and is elevated in the circulation of patients with autoimmune diseases such as systemic lupus erythematosus (PMID: 30524439).
Drugs: Belimumab is a recombinant, fully human IgG-l monoclonal antibody that is approved for the treatment of systemic lupus erythematosus. Belimumab binds to the soluble and membrane-bound form of BAFF in U937 cells, which subsequently inhibits BAFF's interaction with its receptors expressed on immune cells (PMID: 30524439; 39222149). Belantamab mafodotin is a humanized monoclonal antibody that targets B-cell maturation antigen (BCMA; TNFRSF17) to inhibit the binding of BCMA (TNFRSF17) to its natural ligands TNFSF13 (APRIL) and TNFSF13B (BAFF) (PMID: 24569262). Teclistamab is a bispecific antibody targeting BCMA (TNFRSF17) and CD3. It is the first drug approved for the treatment of relapsed or refractory multiple myeloma. Teclistamab inhibits the activation of BCMA (TNFRSF17) receptor by its ligands APRIL (TNFSF13) and BAFF (TNFSF13B) (PMID: 32956453). Elranatamab (PF-06863135), is a novel heterodimeric humanized bispecific antibody derived from two mAbs, the anti-BCMA mAb and the anti-CD3 mAb. Elranatamab blocks BCMA binding to its ligands APRIL (TNFSF13) and BAFF (TNFSF13B) (PMID: 31400410; 34572927; 36059239).
